Organism: Lactobacillus reuteri JCM 1112
Source: RegPrecise 3
Regulator type: RNA regulatory element
Size: 1 genes in 1 operons
Method: comparative genomics reconstruction; positions are relative to the first gene's start codon

Regulated operons:
Operon thrS
  Element: TCGATTGAAGGATAT... at -199 (score 62.3)
  thrS (LAR_1745): Threonyl-tRNA synthetase (EC 6.1.1.3)

Regulon: T-box(Thr) regulon
Biological process: Amino acid metabolism
Effector: Thr-tRNA
Regulator family: RF00230
Regulog: T-box(Thr) - Lactobacillaceae
